iCN718: Fatty acid biosynthesis     (heptadecanoic acid; c17:0)
Organism: Acinetobacter baumannii AYE
1 reaction and 8 genes.

- 7 Malonyl-[acyl-carrier protein] + 14 NADPH + Propanoyl-ACP → 7 Acyl carrier protein + 7 CO2 + Heptadecanoyl-ACP + 14 NADP+ in the cytosol. HEPACP, encoded by ABAYE_RS07935 or ABAYE_RS08850 or ABAYE_RS11380 or (ABAYE_RS14915 and ABAYE_RS16180 and ABAYE_RS14690 and ABAYE_RS12850 and ABAYE_RS08270).

Genes: ABAYE_RS07935, ABAYE_RS08850, ABAYE_RS11380, ABAYE_RS14915, ABAYE_RS16180, ABAYE_RS14690, ABAYE_RS12850, ABAYE_RS08270